MNXR195946: 4-coumarate--CoA ligase

Reaction: diphosphate + 5-hydroxyferuloyl-CoA + AMP = 5-hydroxyferulic acid + 3 H(+) + ATP + CoA
Mass and charge balanced.
Compounds:
- diphosphate (MNXM11; chebi:33019), HO7P2, charge -3, SMILES [H]OP(=O)([O-])OP(=O)([O-])[O-]
- 5-hydroxyferuloyl-CoA (MNXM1369070; chebi:31136), C31H44N7O20P3S, charge 0, SMILES COC1=C(O)C(O)=CC(C=CC(=O)SCCNC(=O)CCNC(=O)[C@H](O)C(C)(C)COP(=O)(O)OP(=O)(O)OC[C@H]2O[C@@H](N3C=NC4=C3N=CN=C4N)[C@H](O)[C@@H]2OP(=O)(O)O)=C1
- AMP (MNXM728294; chebi:456215), C10H12N5O7P, charge -2, SMILES NC1=NC=NC2=C1N=CN2[C@@H]1O[C@H](COP(=O)([O-])[O-])[C@@H](O)[C@H]1O
- 5-hydroxyferulic acid (MNXM1369199; chebi:20582), C10H10O5, charge 0, SMILES COC1=C(O)C(O)=CC(C=CC(=O)O)=C1
- H(+) (MNXM1; mnx:PROTON), H, charge 1, SMILES [H+]
- ATP (MNXM3; chebi:30616), C10H12N5O13P3, charge -4, SMILES NC1=NC=NC2=C1N=CN2[C@@H]1O[C@H](COP(=O)([O-])OP(=O)([O-])OP(=O)([O-])[O-])[C@@H](O)[C@H]1O
- CoA (MNXM727276; chebi:57287), C21H32N7O16P3S, charge -4, SMILES CC(C)(COP(=O)([O-])OP(=O)([O-])OC[C@H]1O[C@@H](N2C=NC3=C2N=CN=C3N)[C@H](O)[C@@H]1OP(=O)([O-])[O-])[C@@H](O)C(=O)NCCC(=O)NCCS
EC numbers: 6.2.1.12 (4-coumarate--CoA ligase)

The same reaction in each source database:
- SABIO-RK 6158: ATP + Coenzyme A + 5-Hydroxyferulate = Diphosphate + AMP + 5-Hydroxyferuloyl-CoA
